diacylglycerol biosynthesis (PUFA enrichment in oilseed)

Organism: Arabidopsis thaliana
Source: AraCyc 15.0

Reactions in order:
1. a phosphatidylcholine + a 1,2-diacyl-sn-glycerol => a 1,2-diacyl-sn-glycerol + a phosphatidylcholine (EC 2.7.8; RXN-12386)
   enzyme: AT3G15830.1, encoded by AT3G15830.1; evidence: computational
   enzyme: phosphatidylcholine:diacylglycerol cholinephosphotransferase, encoded by AT3G15820.1; evidence: experimental, PMID 19833868. Note: A novel enzyme was recently isolated from Arabidopsis [PMID 19833868]. The Arabidopsis phosphatidylcholine:diacylglycerol cholinephosphotransferase, encoded by ROD1, catalyzed the transfer of phosphocholine head group from PC to DAG. Yeast microsomes expressing ROD1 had an enzyme activity of 0.6 nmol/mg/min in the absence of added PC, whereas the enzyme activity increased to 4.5 nmol/mg/min when 1 mM PC was added.
2. a phosphatidylcholine + CMP + H+ <=> a 1,2-diacyl-sn-glycerol + CDP-choline (EC 2.7.8.2; RXN-5781)
   enzyme: CDP-choline:1,2-diacylglycerol cholinephosphotransferase, encoded by AT3G25585.2, AT1G13560.1; inhibited by CMP (allosteric), Ca2+; evidence: experimental. Note: Two cDNA's from Arabidopsis thaliana (AtAAPT1, AtAAPT2) have been isolated from an Arabidopsis cDNA library using the AAPT cDNA from soybean as a heterologous hybridization probe. Both cDNA's encode aminoalcoholphosphotransferases involved in the nucleotide pathway of the biosynthesis of phosphatidylethanolamine (PE) and phosphatidylcholine (PC) as demonstrated by gene expression in yeast mutants lacking those enzyme activities. It has been demonstrated that both AtAAPT1 and AtAAPT2 convert CDP-ethanolamine and CDP-choline into the corresponding phopsphatidylalcohols although with slight differences regarding the substrate preference. AtAAPT2 showed a higher preference for CDP-choline over CDP-ethanolamine in comparison to AtAAPT1 and was also inhibited to a lesser degree by Ca2+ and Cytidine monophosphate (CMP) than AtAAPT1. Both enzymes (AtAAPT1, AtAAPT2) were able to catalyze the reverse reaction supporting the proposal that diacylglycerol, involved as substrate in both PC and triacylglycerol biosynthesis (diacylglycerol and triacylglycerol biosynthesis), is in equilibrium with PC and maintains this equilibrium via the reversibility of the cholinephosphotransferase reaction. AtAAPT1 and AtAAPT2 seem to represent the only aminoalcoholphosphotransferases in Arabidopsis as concluded from the Southern blotting patterns. Both polypetides contain seven membrane spanning regions as shown by their hydropathy files. This finding is in agreement with other AAPT's isolated so far and confirms their localization in membranes.
   enzyme: diacylglycerol cholinephosphotransferase, encoded by AT3G25585.1; evidence: computational

Genes (4): AT3G15830, ROD1, AAPT2, AAPT1

Identifier: PWY-6804
Pathway class: Fatty Acid and Lipid Biosynthesis
Linked pathways: a phosphatidylcholine -> phospholipid desaturation; a 1,2-diacyl-sn-glycerol -> diacylglycerol and triacylglycerol biosynthesis
Evidence: experimental
References: PMID 19833868

Summary:
Triacyglycerols (TAG) from vegetable oils are a major source of essential fatty acids in human diet, namely polyunsaturated fatty acids (PUFA) linoleate (18:2) and linolenate (18:3). In oilseeds, TAG is synthesized via the Kennedy pathway, where the precursor diacylglycerol (DAG) is de novo synthesized from glycerol-3-phosphate. In addition to the Kennedy pathway, there are several other paths supplying DAG for TAG biosynthesis during seed development in plants [PMID 19329563]. Since further desaturation of 18:1 to form 18:2 and 18:3 occurs mainly in phosphatidylcholine (PC, see phospholipid desaturation), together, these alternative paths in converting PC to DAG can provide enrichment of the PUFA content in TAG. 

1) reverse reaction of CDP-choline:1,2-diacylglycerol cholinephosphotransferase (CPT, 2.7.8.2)

Radio tracer studies using microsomes isolated from developing safflower cotyledons indicated that CPT catalyzes a reversible exchange of diacylglycerol moieties between pools of PC and DAG. The maximum activity of CPT coincides with the maximum rate of accumulation of PC and TAG. It is very plausible that the releasing of PUFA-contained DAG from PC, catalyzed by the reverse activity of CPT, may contribute to the enrichment of PUFA in TAG. 

2) phosphatidylcholine:diacylglycerol cholinephosphotransferase

A novel enzyme was recently isolated from Arabidopsis [PMID 19833868]. The Arabidopsis phosphatidylcholine:diacylglycerol cholinephosphotransferase, encoded by ROD1, catalyzes the transfer of phosphocholine head group from PC to DAG. The interconversion of PC and DAG catalyzed by ROD1 provides a major route through which 18:1 (in DAG) enters PC for further desaturation, and in turn the PUFAs 18:2 and 18:3 (in PC) re-enter to the DAG pool for TAG biosynthesis. Arabidopsis ROD1 mutants had a 40% reduction of 18:2 and 18:3 in the seed TAG. 

It was postulated that a phospholipase C (3.1.4.3) activity may also generate DAG for TAG synthesis. However no such activity has been reported in developing seeds [PMID 19329563]. 

Besides the paths depicted here, an acyl editing mechanism also exists that can further enrich PUFA in oilseed TAG [PMID 19329563].
